Organism: Homo sapiens

Steps in order:

1. AMP + H2O → adenosine + phosphate
Equation: H2O + AMP → phosphate + adenosine
Compartment: cytosol
Enzyme or catalyst: cN-I (NT5C1A) | cN-I with cofactor Mg2+; activated by ADP; activated by GTP | 5'-NT (NT5E) | cN-III (NT5C3A) | Pan2 protein | Cytosolic purine 5'-nucleotidase (NT5C2) (EC 3.1.3.5)
This enzyme can use a variety of nucleotides and deoxynucleotides as substrate, although it prefers AMP and pyrimidine deoxyribonucleotides ( (PMID 11133996) and reviewed in (PMID 15963349)). The Km for AMP shown here is for the purified, recombinant enzyme from human heart (PMID 11133996).
Where:
  cN-I = complex of 4 cN-I (NT5C1A)
PMID: 8967393, 11133996
Followed by: step 2

2. adenosine + H2O → ammonia + inosine
Equation: H2O + adenosine → ammonia + inosine
Compartment: cytosol
Enzyme or catalyst: tRNA-specific adenosine deaminase-like protein 3 (ADAT3) | Adenosine deaminase (ADA); inhibited by 2'-deoxycoformycin; inhibited by EHNA (EC 3.5.4.4)
The reaction catalyzed by the human enzyme is considered to be physiologically irreversible in the left to right direction (in (PMID 12381379) and in (PMID 6947796)). This has also been stated for the purified bovine (PMID 10704207) and recombinant murine (PMID 9622483) enzymes.
Where:
  EHNA = 3,4,5-triethoxy-N-(1H-1,2,4-triazol-5-yl)benzamide
PMID: 6947796, 12381379
Followed by: step 3

3. inosine + phosphate ↔ alpha-D-ribose-1-phosphate + hypoxanthine
Equation: inosine + phosphate <=> hypoxanthine + alpha-D-ribose-1-phosphate
Compartment: cytosol
Enzyme or catalyst: PNP (EC 2.4.2.1)
This enzyme catalyzes cleavage of the glycosidic bond of purine ribonucleosides (and also of purine deoxyribonucleosides) in the presence of phosphate which acts as a second substrate, producing the purine base and alpha-D-ribose-1-phosphate. This phosphorolysis is reversible with the natural substrates of the enzyme (reviewed in (PMID 11337031)). Unlike the prokaryotic enzyme, adenosine is not a natural substrate for mammalian purine nucleoside phosphorylase (in (PMID 12180982)). xanthosine has been shown to be a substrate for phosphorolysis by mammalian purine nucleoside phosphorylase, but it had a higher Km than guanosine at the pHs tested (PMID 12180982) and reviewed in (PMID 15218545).
Where:
  PNP = complex of 2 purine nucleoside phosphorylase subunit (PNP)
PMID: 114517
Followed by: step 4

4. hypoxanthine + NAD+ + H2O → xanthine + NADH + H+
Equation: hypoxanthine + H2O + NAD+ → xanthine + NADH + H+
Compartment: cytosol
Enzyme or catalyst: XD (EC 1.17.1.4)
Where:
  XD = complex of 2 XD (XDH)
PMID: 2610112
Followed by: step 5

5. xanthine + NAD+ + H2O → urate + NADH + H+
Equation: xanthine + H2O + NAD+ → NADH + H+ + urate
Compartment: cytosol
Enzyme or catalyst: XD (EC 1.17.1.4)
Where:
  urate = 7,9-dihydro-1H-purine-2,6,8(3H)-trione
PMID: 6094556

Participating genes (8): ADA, ADAT3, NT5C1A, NT5C2, NT5C3A, NT5E, PNP, XDH

Pathway: adenosine nucleotides degradation II
HumanCyc (Pathway Commons 12) SALVADEHYPOX-PWY

General Background The distinction between nucleoside degradation and salvage is not always straightforward. A general rule is that degradation pathways start with the nucleotide forms and convert them to simpler forms, eventually leading to complete mineralization, while salvage pathways start with either the nucleoside or the free base form, and convert those to the nucleotide forms. Nucleotide recycling is achieved by a combination of both types - a nucleotide is partially degraded via a degradation pathway, but the products are shuttled into a salvage pathway rather then towards complete mineralization. About This Pathway This pathway shares several steps with the pathway adenine and adenosine salvage III. However, the salvage pathway starts with the free base adenine (which is often transported into the organism) and ends with the nucleotide IMP, leading to biosynthesis of nucleotides, while this degradation pathway starts with the nucleotide form (AMP) and ends with urate. A key enzyme in this pathway is adenosine deaminase, which converts adenosine to inosine.
PMID: 7551735